pyrvinium
Chlorocebus aethiops, Comparative Toxicogenomics Database, MeSH C024631

Effects on cell and tissue processes:
- pyrvinium results in decreased viral life cycle, in Vero Cells (PMID 30918074)
